Reaction: H2O + Cefdinir <-> Substituted beta-amino acid (SABIO-RK)
MetaNetX Reaction: MNXR133335

Enterobacter cloacae: beta-lactamase (EC 3.5.2.6). Source: Antimicrobial activity of DU-6681a, a parent compound of novel oral carbapenem DZ-2640 (PMID 9174181).
  - Cefdinir + H2O => Substituted beta-amino acid; rate law Michaelis-Menten; 30 °C; Km(Cefdinir) 5.9e-05 M, concentration(Cefdinir) 0.0001 M
Escherichia coli: beta-lactamase (EC 3.5.2.6).
  - H2O + Cefdinir => Substituted beta-amino acid; recombinant; pH 7, 30 °C; kcat 2.1 s^-1, Km(Cefdinir) 1.4e-06 M, kcat/Km(Cefdinir) 1.5e+06 M^-1 s^-1
  - Cefdinir + H2O => Substituted beta-amino acid; rate law Michaelis-Menten; 30 °C; concentration(Cefdinir) 0.0001 M, Km(Cefdinir) 7.2e-05 M
Escherichia coli: beta-lactamase (EC 3.5.2.6). Source: Antimicrobial activity of DU-6681a, a parent compound of novel oral carbapenem DZ-2640 (PMID 9174181).
  - Cefdinir + H2O => Substituted beta-amino acid; rate law Michaelis-Menten; 30 °C; Km(Cefdinir) 3.4e-05 M, concentration(Cefdinir) 0.0001 M
  - H2O + Cefdinir => Substituted beta-amino acid; rate law Michaelis-Menten; 30 °C; concentration(Cefdinir) 0.0001 M, Km(Cefdinir) 0.00021 M
  - Cefdinir + H2O => Substituted beta-amino acid; rate law Michaelis-Menten; 30 °C; Km(Cefdinir) 3.9e-05 M, concentration(Cefdinir) 0.0001 M
Escherichia coli: beta-lactamase (EC 3.5.2.6), blaCTX-M-14 (Q9L5C7). Source: Biochemical characterisation of the CTX-M-14 beta-lactamase (PMID 17207608).
  - Cefdinir + H2O => Substituted beta-amino acid; rate law Michaelis-Menten; recombinant; pH 7, 30 °C; Km(Cefdinir) 8e-07 ± 2e-08 M, kcat 83 ± 3 s^-1, kcat/Km(Cefdinir) 1e+06 ± 6e+04 M^-1 s^-1
Proteus vulgaris: beta-lactamase (EC 3.5.2.6).
  - Cefdinir + H2O => Substituted beta-amino acid; rate law Michaelis-Menten; 30 °C; Km(Cefdinir) 0.00013 M, concentration(Cefdinir) 0.0001 M
Pseudomonas aeruginosa: beta-lactamase (EC 3.5.2.6).
  - Cefdinir + H2O => Substituted beta-amino acid; rate law Michaelis-Menten; 30 °C; Km(Cefdinir) 1.7e-05 M, concentration(Cefdinir) 0.0001 M
Stenotrophomonas maltophilia: beta-lactamase (EC 3.5.2.6).
  - Cefdinir + H2O => Substituted beta-amino acid; rate law Michaelis-Menten; 30 °C; concentration(Cefdinir) 0.0001 M, Km(Cefdinir) 0.00075 M